1-deoxy-D-xylulose 5-phosphate biosynthesis in Cronobacter sakazakii (strain ATCC BAA-894) (Enterobacter sakazakii)

Class: Metabolic intermediate biosynthesis

Sub-pathway: 1-deoxy-D-xylulose 5-phosphate from D-glyceraldehyde 3-phosphate and pyruvate
Step 1 of 1: 1-deoxy-D-xylulose-5-phosphate synthase, gene dxs (ESA_02882), UniProt A7MFG0, EC 2.2.1.7
  D-glyceraldehyde 3-phosphate + pyruvate + H(+) = 1-deoxy-D-xylulose 5-phosphate + CO2 [RHEA:12605]
  Cofactors: Mg(2+), thiamine diphosphate
  Function: Catalyzes the acyloin condensation reaction between C atoms 2 and 3 of pyruvate and glyceraldehyde 3-phosphate to yield 1-deoxy-D-xylulose-5-phosphate (DXP).
  Evidence for the pathway: by sequence model
